Regulator: MARCHF9
Type: protein
Organism: Homo sapiens
Identifier: Q86YJ5
Protein name: E3 ubiquitin-protein ligase MARCHF9

Targets:
- MARCHF9 destabilizes CEMIP2 by ubiquitination. PMID 19457934
- MARCHF9 destabilizes FCGR2B by ubiquitination. PMID 19457934
- MARCHF9 destabilizes FCRL2 by ubiquitination. PMID 19457934
- MARCHF9 destabilizes HLA-DQA1 by ubiquitination. PMID 19457934
- MARCHF9 destabilizes HLA-DQB1 by ubiquitination. PMID 19457934
- MARCHF9 destabilizes ICAM1 by ubiquitination. PMID 17174307
- MARCHF9 destabilizes IGHD by ubiquitination. PMID 19457934
- MARCHF9 destabilizes LILRB1 by ubiquitination. PMID 19457934
- MARCHF9 destabilizes PLXNC1 by ubiquitination. PMID 19457934
- MARCHF9 destabilizes PTPRA by ubiquitination. PMID 19457934
- MARCHF9 destabilizes PTPRF by ubiquitination. PMID 19457934
- MARCHF9 destabilizes PTPRJ by ubiquitination. PMID 19457934
- MARCHF9 destabilizes PVR by ubiquitination. PMID 19457934
- MARCHF9 destabilizes SLAMF1 by ubiquitination. PMID 19457934
- MARCHF9 destabilizes VAMP8 by ubiquitination. PMID 19457934